Text mining of the figure suggests these Homo sapiens genes: PAF1, BRD4, BRD3, BRDT

Caption: (A) Fused with NUT gene, BRD3 may encode BRD3-NUT fusion proteins in NMC, which is similar with BRD4. Specifically inhibiting BRD3-NUT fusion protein can block BRD3-NUT gene transcription, and inhibit NMC cell growth. (B) Pan-inhibitors I-BET762 and JQ1 inhibits BRD3. (C) As the only member of BET family can bind with transcription factor GATA1, inhibition of BRD3 through BRD3-GATA pathway by clinical experimental compound, RVX-208, may be a therapeutic strategy in hepatocellular carcinoma. (D) The least known BET family member, BRDT, is also been detected the anti-cancer capacity in leukemia by an unspecific-target drug Dinaciclib.
Paper: Inhibition of BET bromodomains as a therapeutic strategy for cancer drug discovery. Lei-lei Fu, et al. Oncotarget. 2015 Mar 20;6(8):5501-5516. PMC4467383, F4
Pathway figure: Inhibition of BET bromodomains as a therapeutic strategy for cancer drug discovery
